Reaction class: C1c-C6a:C6a+*-*+O6a:C8y+O1a-C8y+O6a
KEGG reaction class RC01679 (atom-type changes at the reaction centre, the different atoms and the matched atoms)

Substrate-product pairs:
  3-Dimethylallyl-4-hydroxymandelic acid / 3-Dimethylallyl-4-hydroxybenzoate

Reactions:
  3-Dimethylallyl-4-hydroxymandelic acid + Oxygen <=> 3-Dimethylallyl-4-hydroxybenzoate + CO2 + H2O (R06759)

Pathways:
  Novobiocin biosynthesis (rn00401)
  Biosynthesis of secondary metabolites (rn01110)

Orthologs:
  4-hydroxy-3-prenylphenylpyruvate oxygenase / 4-hydroxy-3-prenylbenzoate synthase [EC:1.13.11.83 1.13.12.23] (K12708)
